Reaction: 2 NADH + 2'-O-all-cis-5,9,12-octadecatrienoyl-sulfoquinovosyldiacylglycerol (2'-18:3(5,9,12)/18:2(9Z,12Z)/16:0) + O2 = 2'-O-all-cis-5,9,12-octadecatrienoyl-sulfoquinovosyldiacylglycerol (2'-18:3(5,9,12)/18:3(9Z,12Z,15Z)/16:0) + 2 NAD(+) + 2 H2O
Not balanced or not checked.
Compounds:
- NADH (MNXM10; chebi:57945), C21H27N7O14P2, charge -2, SMILES NC(=O)C1=CN([C@@H]2O[C@H](COP(=O)([O-])OP(=O)([O-])OC[C@H]3O[C@@H](N4C=NC5=C4N=CN=C5N)[C@H](O)[C@@H]3O)[C@@H](O)[C@H]2O)C=CC1
- 2'-O-all-cis-5,9,12-octadecatrienoyl-sulfoquinovosyldiacylglycerol (2'-18:3(5,9,12)/18:2(9Z,12Z)/16:0) (MNXM146491; biggM:asqdpa1829Z12Z160)
- O2 (MNXM735438; chebi:15379), O2, charge 0, SMILES O=O
- 2'-O-all-cis-5,9,12-octadecatrienoyl-sulfoquinovosyldiacylglycerol (2'-18:3(5,9,12)/18:3(9Z,12Z,15Z)/16:0) (MNXM146876; biggM:asqdpa1839Z12Z15Z160)
- NAD(+) (MNXM8; chebi:57540), C21H26N7O14P2, charge -1, SMILES NC(=O)C1=CC=C[N+]([C@@H]2O[C@H](COP(=O)([O-])OP(=O)([O-])OC[C@H]3O[C@@H](N4C=NC5=C4N=CN=C5N)[C@H](O)[C@@H]3O)[C@@H](O)[C@H]2O)=C1
- H2O (WATER; mnx:WATER), H2O, charge 0, SMILES [H]O[H]

The same reaction in each source database:
- BiGG: 2 H2O H2O + 2 Nicotinamide adenine dinucleotide + 2'-O-all-cis-5,9,12-octadecatrienoyl-sulfoquinovosyldiacylglycerol (2'-18:3(5,9,12)/18:3(9Z,12Z,15Z)/16:0) = 2 Nicotinamide adenine dinucleotide - reduced + O2 O2 + 2'-O-all-cis-5,9,12-octadecatrienoyl-sulfoquinovosyldiacylglycerol (2'-18:3(5,9,12)/18:2(9Z,12Z)/16:0)
- ModelSEED: 2 NADH + O2 + 2 H+ + 2'-O-all-cis-5,9,12-octadecatrienoyl-sulfoquinovosyldiacylglycerol (2'-18:3(5,9,12)/18:2(9Z,12Z)/16:0) = 2 H2O + 2 NAD + 2'-O-all-cis-5,9,12-octadecatrienoyl-sulfoquinovosyldiacylglycerol (2'-18:3(5,9,12)/18:3(9Z,12Z,15Z)/16:0)

Names: Linoleate desaturase (2'-18:3(5Z,9Z,12Z)/18:3(9Z,12Z,15Z)/16:0); linoleate desaturase (2'-18:3(5Z,9Z,12Z)/18:3(9Z,12Z,15Z)/16:0); R_ASQDPADS1839Z12Z15Z160

Source identifiers: BiGG ASQDPADS1839Z12Z15Z160, ModelSEED rxn34868
MetaNetX MNXR96112
